# PRKG1 (protein kinase cGMP-dependent 1)

Organism: Bos taurus
Source: PhosphoSitePlus regulatory sites

Modified sites with a known effect (1):
- T517 phosphorylation: GFGKKTWtFCGTPEY | domain Pkinase | function: enzymatic activity, induced | note: activation loop of the catalytic domain | PMID 29602907

Protein type: EC 2.7.11.12; KINASE; Kinase, protein; Protein kinase, AGC; Protein kinase, Ser/Thr (non-receptor)
UniProt: P00516
